Causal role for JAK2 V617F in thrombosis
Causal role for JAK2 V617F in thrombosis. Angela G. Fleischman, et al. Blood. 2013 Nov 28;122(23):3705-3706. PMC3843232

JAK2 V617F induces biological changes to megakaryocytes and platelets leading to increased thrombotic events. The presence of JAK2 V617F leads to (1) hypersensitive signaling through the thrombopoietin (TPO)/MPL pathway in megakaryocytes, leading to increased activation of downstream molecules such as signal transducer and activator of transcription 3 and extracellular signal-regulated kinase. Phenotypically, this manifests in (2) increased ploidy and mobility of JAK2 V617F megakaryocytes; (3) increased formation of proplatelets; and (4) increased aggregation, spreading, and thrombus formation of platelets. The ultimate consequence of these biological changes is (5) decreased bleeding volumes in response to injury and increased thrombotic events.

Candidate Homo sapiens genes, from OCR of the figure and alias matching: JAK2, TPO, MPL
